Dexamethasone (part 3 of 6)
Ovis aries, Comparative Toxicogenomics Database, MeSH D003907

- [[Biotin co-treated with Pantothenic Acid co-treated with INS protein co-treated with Dexamethasone co-treated with 1-Methyl-3-isobutylxanthine co-treated with Rosiglitazone] results in increased susceptibility to bisphenol A] which results in decreased expression of GAPDHS mRNA (PMID 35504463)
- [[Biotin co-treated with Pantothenic Acid co-treated with INS protein co-treated with Dexamethasone co-treated with 1-Methyl-3-isobutylxanthine co-treated with Rosiglitazone] results in increased susceptibility to bisphenol A] which results in decreased expression of GDF15 mRNA (PMID 35504463)
- [[Biotin co-treated with Pantothenic Acid co-treated with INS protein co-treated with Dexamethasone co-treated with 1-Methyl-3-isobutylxanthine co-treated with Rosiglitazone] results in increased susceptibility to bisphenol A] which results in decreased expression of GFOD1 mRNA (PMID 35504463)
- [[Biotin co-treated with Pantothenic Acid co-treated with INS protein co-treated with Dexamethasone co-treated with 1-Methyl-3-isobutylxanthine co-treated with Rosiglitazone] results in increased susceptibility to bisphenol A] which results in increased expression of GJA4 mRNA (PMID 35504463)
- [[Biotin co-treated with Pantothenic Acid co-treated with INS protein co-treated with Dexamethasone co-treated with 1-Methyl-3-isobutylxanthine co-treated with Rosiglitazone] results in increased susceptibility to bisphenol A] which results in decreased expression of GJA5 mRNA (PMID 35504463)
- [[Biotin co-treated with Pantothenic Acid co-treated with INS protein co-treated with Dexamethasone co-treated with 1-Methyl-3-isobutylxanthine co-treated with Rosiglitazone] results in increased susceptibility to bisphenol A] which results in decreased expression of GNAT2 mRNA (PMID 35504463)
- [[Biotin co-treated with Pantothenic Acid co-treated with INS protein co-treated with Dexamethasone co-treated with 1-Methyl-3-isobutylxanthine co-treated with Rosiglitazone] results in increased susceptibility to bisphenol A] which results in increased expression of GPAM mRNA (PMID 35504463)
- [[Biotin co-treated with Pantothenic Acid co-treated with INS protein co-treated with Dexamethasone co-treated with 1-Methyl-3-isobutylxanthine co-treated with Rosiglitazone] results in increased susceptibility to bisphenol A] which results in decreased expression of GPATCH2L mRNA (PMID 35504463)
- [[Biotin co-treated with Pantothenic Acid co-treated with INS protein co-treated with Dexamethasone co-treated with 1-Methyl-3-isobutylxanthine co-treated with Rosiglitazone] results in increased susceptibility to bisphenol A] which results in increased expression of GPD1 mRNA (PMID 35504463)
- [[Biotin co-treated with Pantothenic Acid co-treated with INS protein co-treated with Dexamethasone co-treated with 1-Methyl-3-isobutylxanthine co-treated with Rosiglitazone] results in increased susceptibility to bisphenol A] which results in decreased expression of GPM6A mRNA (PMID 35504463)
- [[Biotin co-treated with Pantothenic Acid co-treated with INS protein co-treated with Dexamethasone co-treated with 1-Methyl-3-isobutylxanthine co-treated with Rosiglitazone] results in increased susceptibility to bisphenol A] which results in decreased expression of GPR137B mRNA (PMID 35504463)
- [[Biotin co-treated with Pantothenic Acid co-treated with INS protein co-treated with Dexamethasone co-treated with 1-Methyl-3-isobutylxanthine co-treated with Rosiglitazone] results in increased susceptibility to bisphenol A] which results in decreased expression of GPRC5B mRNA (PMID 35504463)
- [[Biotin co-treated with Pantothenic Acid co-treated with INS protein co-treated with Dexamethasone co-treated with 1-Methyl-3-isobutylxanthine co-treated with Rosiglitazone] results in increased susceptibility to bisphenol A] which results in decreased expression of GPSM1 mRNA (PMID 35504463)
- [[Biotin co-treated with Pantothenic Acid co-treated with INS protein co-treated with Dexamethasone co-treated with 1-Methyl-3-isobutylxanthine co-treated with Rosiglitazone] results in increased susceptibility to bisphenol A] which results in decreased expression of GSDME mRNA (PMID 35504463)
- [[Biotin co-treated with Pantothenic Acid co-treated with INS protein co-treated with Dexamethasone co-treated with 1-Methyl-3-isobutylxanthine co-treated with Rosiglitazone] results in increased susceptibility to bisphenol A] which results in decreased expression of GTF2E1 mRNA (PMID 35504463)
- [[Biotin co-treated with Pantothenic Acid co-treated with INS protein co-treated with Dexamethasone co-treated with 1-Methyl-3-isobutylxanthine co-treated with Rosiglitazone] results in increased susceptibility to bisphenol A] which results in decreased expression of GTF3C4 mRNA (PMID 35504463)
- [[Biotin co-treated with Pantothenic Acid co-treated with INS protein co-treated with Dexamethasone co-treated with 1-Methyl-3-isobutylxanthine co-treated with Rosiglitazone] results in increased susceptibility to bisphenol A] which results in decreased expression of GUCY1B3 mRNA (PMID 35504463)
- [[Biotin co-treated with Pantothenic Acid co-treated with INS protein co-treated with Dexamethasone co-treated with 1-Methyl-3-isobutylxanthine co-treated with Rosiglitazone] results in increased susceptibility to bisphenol A] which results in decreased expression of H6PD mRNA (PMID 35504463)
- [[Biotin co-treated with Pantothenic Acid co-treated with INS protein co-treated with Dexamethasone co-treated with 1-Methyl-3-isobutylxanthine co-treated with Rosiglitazone] results in increased susceptibility to bisphenol A] which results in decreased expression of HBEGF mRNA (PMID 35504463)
- [[Biotin co-treated with Pantothenic Acid co-treated with INS protein co-treated with Dexamethasone co-treated with 1-Methyl-3-isobutylxanthine co-treated with Rosiglitazone] results in increased susceptibility to bisphenol A] which results in decreased expression of HCN2 mRNA (PMID 35504463)
- [[Biotin co-treated with Pantothenic Acid co-treated with INS protein co-treated with Dexamethasone co-treated with 1-Methyl-3-isobutylxanthine co-treated with Rosiglitazone] results in increased susceptibility to bisphenol A] which results in decreased expression of HEG1 mRNA (PMID 35504463)
- [[Biotin co-treated with Pantothenic Acid co-treated with INS protein co-treated with Dexamethasone co-treated with 1-Methyl-3-isobutylxanthine co-treated with Rosiglitazone] results in increased susceptibility to bisphenol A] which results in decreased expression of HELZ mRNA (PMID 35504463)
- [[Biotin co-treated with Pantothenic Acid co-treated with INS protein co-treated with Dexamethasone co-treated with 1-Methyl-3-isobutylxanthine co-treated with Rosiglitazone] results in increased susceptibility to bisphenol A] which results in increased expression of HIF3A mRNA (PMID 35504463)
- [[Biotin co-treated with Pantothenic Acid co-treated with INS protein co-treated with Dexamethasone co-treated with 1-Methyl-3-isobutylxanthine co-treated with Rosiglitazone] results in increased susceptibility to bisphenol A] which results in decreased expression of HIPK2 mRNA (PMID 35504463)
- [[Biotin co-treated with Pantothenic Acid co-treated with INS protein co-treated with Dexamethasone co-treated with 1-Methyl-3-isobutylxanthine co-treated with Rosiglitazone] results in increased susceptibility to bisphenol A] which results in decreased expression of HMBOX1 mRNA (PMID 35504463)
- [[Biotin co-treated with Pantothenic Acid co-treated with INS protein co-treated with Dexamethasone co-treated with 1-Methyl-3-isobutylxanthine co-treated with Rosiglitazone] results in increased susceptibility to bisphenol A] which results in decreased expression of HMCN1 mRNA (PMID 35504463)
- [[Biotin co-treated with Pantothenic Acid co-treated with INS protein co-treated with Dexamethasone co-treated with 1-Methyl-3-isobutylxanthine co-treated with Rosiglitazone] results in increased susceptibility to bisphenol A] which results in decreased expression of HNF4G mRNA (PMID 35504463)
- [[Biotin co-treated with Pantothenic Acid co-treated with INS protein co-treated with Dexamethasone co-treated with 1-Methyl-3-isobutylxanthine co-treated with Rosiglitazone] results in increased susceptibility to bisphenol A] which results in decreased expression of HOOK3 mRNA (PMID 35504463)
- [[Biotin co-treated with Pantothenic Acid co-treated with INS protein co-treated with Dexamethasone co-treated with 1-Methyl-3-isobutylxanthine co-treated with Rosiglitazone] results in increased susceptibility to bisphenol A] which results in increased expression of HSD11B2 mRNA (PMID 35504463)
- [[Biotin co-treated with Pantothenic Acid co-treated with INS protein co-treated with Dexamethasone co-treated with 1-Methyl-3-isobutylxanthine co-treated with Rosiglitazone] results in increased susceptibility to bisphenol A] which results in decreased expression of HSPG2 mRNA (PMID 35504463)
- [[Biotin co-treated with Pantothenic Acid co-treated with INS protein co-treated with Dexamethasone co-treated with 1-Methyl-3-isobutylxanthine co-treated with Rosiglitazone] results in increased susceptibility to bisphenol A] which results in decreased expression of HYCC2 mRNA (PMID 35504463)
- [[Biotin co-treated with Pantothenic Acid co-treated with INS protein co-treated with Dexamethasone co-treated with 1-Methyl-3-isobutylxanthine co-treated with Rosiglitazone] results in increased susceptibility to bisphenol A] which results in decreased expression of IDH1 mRNA (PMID 35504463)
- [[Biotin co-treated with Pantothenic Acid co-treated with INS protein co-treated with Dexamethasone co-treated with 1-Methyl-3-isobutylxanthine co-treated with Rosiglitazone] results in increased susceptibility to bisphenol A] which results in decreased expression of IER3 mRNA (PMID 35504463)
- [[Biotin co-treated with Pantothenic Acid co-treated with INS protein co-treated with Dexamethasone co-treated with 1-Methyl-3-isobutylxanthine co-treated with Rosiglitazone] results in increased susceptibility to bisphenol A] which results in decreased expression of IGDCC4 mRNA (PMID 35504463)
- [[Biotin co-treated with Pantothenic Acid co-treated with INS protein co-treated with Dexamethasone co-treated with 1-Methyl-3-isobutylxanthine co-treated with Rosiglitazone] results in increased susceptibility to bisphenol A] which results in decreased expression of IGF2R mRNA (PMID 35504463)
- [[Biotin co-treated with Pantothenic Acid co-treated with INS protein co-treated with Dexamethasone co-treated with 1-Methyl-3-isobutylxanthine co-treated with Rosiglitazone] results in increased susceptibility to bisphenol A] which results in decreased expression of IGFBP6 mRNA (PMID 35504463)
- [[Biotin co-treated with Pantothenic Acid co-treated with INS protein co-treated with Dexamethasone co-treated with 1-Methyl-3-isobutylxanthine co-treated with Rosiglitazone] results in increased susceptibility to bisphenol A] which results in decreased expression of IGSF10 mRNA (PMID 35504463)
- [[Biotin co-treated with Pantothenic Acid co-treated with INS protein co-treated with Dexamethasone co-treated with 1-Methyl-3-isobutylxanthine co-treated with Rosiglitazone] results in increased susceptibility to bisphenol A] which results in decreased expression of IGSF9B mRNA (PMID 35504463)
- [[Biotin co-treated with Pantothenic Acid co-treated with INS protein co-treated with Dexamethasone co-treated with 1-Methyl-3-isobutylxanthine co-treated with Rosiglitazone] results in increased susceptibility to bisphenol A] which results in decreased expression of IL6 mRNA (PMID 35504463)
- [Biotin co-treated with Pantothenic Acid co-treated with INS protein co-treated with Dexamethasone co-treated with 1-Methyl-3-isobutylxanthine co-treated with Rosiglitazone] results in increased susceptibility to bisphenol A (PMID 35504463)
- [[Biotin co-treated with Pantothenic Acid co-treated with INS protein co-treated with Dexamethasone co-treated with 1-Methyl-3-isobutylxanthine co-treated with Rosiglitazone] results in increased susceptibility to bisphenol A] which results in decreased expression of IQGAP2 mRNA (PMID 35504463)
- [[Biotin co-treated with Pantothenic Acid co-treated with INS protein co-treated with Dexamethasone co-treated with 1-Methyl-3-isobutylxanthine co-treated with Rosiglitazone] results in increased susceptibility to bisphenol A] which results in decreased expression of ITGA11 mRNA (PMID 35504463)
- [[Biotin co-treated with Pantothenic Acid co-treated with INS protein co-treated with Dexamethasone co-treated with 1-Methyl-3-isobutylxanthine co-treated with Rosiglitazone] results in increased susceptibility to bisphenol A] which results in decreased expression of ITGA1 mRNA (PMID 35504463)
- [[Biotin co-treated with Pantothenic Acid co-treated with INS protein co-treated with Dexamethasone co-treated with 1-Methyl-3-isobutylxanthine co-treated with Rosiglitazone] results in increased susceptibility to bisphenol A] which results in decreased expression of ITGA2 mRNA (PMID 35504463)
- [[Biotin co-treated with Pantothenic Acid co-treated with INS protein co-treated with Dexamethasone co-treated with 1-Methyl-3-isobutylxanthine co-treated with Rosiglitazone] results in increased susceptibility to bisphenol A] which results in decreased expression of ITGA7 mRNA (PMID 35504463)
- [[Biotin co-treated with Pantothenic Acid co-treated with INS protein co-treated with Dexamethasone co-treated with 1-Methyl-3-isobutylxanthine co-treated with Rosiglitazone] results in increased susceptibility to bisphenol A] which results in decreased expression of ITGA8 mRNA (PMID 35504463)
- [[Biotin co-treated with Pantothenic Acid co-treated with INS protein co-treated with Dexamethasone co-treated with 1-Methyl-3-isobutylxanthine co-treated with Rosiglitazone] results in increased susceptibility to bisphenol A] which results in decreased expression of ITGA9 mRNA (PMID 35504463)
- [[Biotin co-treated with Pantothenic Acid co-treated with INS protein co-treated with Dexamethasone co-treated with 1-Methyl-3-isobutylxanthine co-treated with Rosiglitazone] results in increased susceptibility to bisphenol A] which results in decreased expression of ITGB8 mRNA (PMID 35504463)
- [[Biotin co-treated with Pantothenic Acid co-treated with INS protein co-treated with Dexamethasone co-treated with 1-Methyl-3-isobutylxanthine co-treated with Rosiglitazone] results in increased susceptibility to bisphenol A] which results in decreased expression of JADE1 mRNA (PMID 35504463)
- [[Biotin co-treated with Pantothenic Acid co-treated with INS protein co-treated with Dexamethasone co-treated with 1-Methyl-3-isobutylxanthine co-treated with Rosiglitazone] results in increased susceptibility to bisphenol A] which results in decreased expression of JAG1 mRNA (PMID 35504463)
- [[Biotin co-treated with Pantothenic Acid co-treated with INS protein co-treated with Dexamethasone co-treated with 1-Methyl-3-isobutylxanthine co-treated with Rosiglitazone] results in increased susceptibility to bisphenol A] which results in decreased expression of JUNB mRNA (PMID 35504463)
- [[Biotin co-treated with Pantothenic Acid co-treated with INS protein co-treated with Dexamethasone co-treated with 1-Methyl-3-isobutylxanthine co-treated with Rosiglitazone] results in increased susceptibility to bisphenol A] which results in decreased expression of KATNAL1 mRNA (PMID 35504463)
- [[Biotin co-treated with Pantothenic Acid co-treated with INS protein co-treated with Dexamethasone co-treated with 1-Methyl-3-isobutylxanthine co-treated with Rosiglitazone] results in increased susceptibility to bisphenol A] which results in decreased expression of KCP mRNA (PMID 35504463)
- [[Biotin co-treated with Pantothenic Acid co-treated with INS protein co-treated with Dexamethasone co-treated with 1-Methyl-3-isobutylxanthine co-treated with Rosiglitazone] results in increased susceptibility to bisphenol A] which results in decreased expression of KIAA1958 mRNA (PMID 35504463)
- [[Biotin co-treated with Pantothenic Acid co-treated with INS protein co-treated with Dexamethasone co-treated with 1-Methyl-3-isobutylxanthine co-treated with Rosiglitazone] results in increased susceptibility to bisphenol A] which results in decreased expression of KIF21B mRNA (PMID 35504463)
- [[Biotin co-treated with Pantothenic Acid co-treated with INS protein co-treated with Dexamethasone co-treated with 1-Methyl-3-isobutylxanthine co-treated with Rosiglitazone] results in increased susceptibility to bisphenol A] which results in decreased expression of KIF3A mRNA (PMID 35504463)
- [[Biotin co-treated with Pantothenic Acid co-treated with INS protein co-treated with Dexamethasone co-treated with 1-Methyl-3-isobutylxanthine co-treated with Rosiglitazone] results in increased susceptibility to bisphenol A] which results in decreased expression of KLF12 mRNA (PMID 35504463)
- [[Biotin co-treated with Pantothenic Acid co-treated with INS protein co-treated with Dexamethasone co-treated with 1-Methyl-3-isobutylxanthine co-treated with Rosiglitazone] results in increased susceptibility to bisphenol A] which results in decreased expression of KLHL18 mRNA (PMID 35504463)
- [[Biotin co-treated with Pantothenic Acid co-treated with INS protein co-treated with Dexamethasone co-treated with 1-Methyl-3-isobutylxanthine co-treated with Rosiglitazone] results in increased susceptibility to bisphenol A] which results in decreased expression of KLHL42 mRNA (PMID 35504463)
- [[Biotin co-treated with Pantothenic Acid co-treated with INS protein co-treated with Dexamethasone co-treated with 1-Methyl-3-isobutylxanthine co-treated with Rosiglitazone] results in increased susceptibility to bisphenol A] which results in decreased expression of KMT2A mRNA (PMID 35504463)
- [[Biotin co-treated with Pantothenic Acid co-treated with INS protein co-treated with Dexamethasone co-treated with 1-Methyl-3-isobutylxanthine co-treated with Rosiglitazone] results in increased susceptibility to bisphenol A] which results in decreased expression of KMT2D mRNA (PMID 35504463)
- [[Biotin co-treated with Pantothenic Acid co-treated with INS protein co-treated with Dexamethasone co-treated with 1-Methyl-3-isobutylxanthine co-treated with Rosiglitazone] results in increased susceptibility to bisphenol A] which results in decreased expression of L1CAM mRNA (PMID 35504463)
- [[Biotin co-treated with Pantothenic Acid co-treated with INS protein co-treated with Dexamethasone co-treated with 1-Methyl-3-isobutylxanthine co-treated with Rosiglitazone] results in increased susceptibility to bisphenol A] which results in decreased expression of LAMA5 mRNA (PMID 35504463)
- [[Biotin co-treated with Pantothenic Acid co-treated with INS protein co-treated with Dexamethasone co-treated with 1-Methyl-3-isobutylxanthine co-treated with Rosiglitazone] results in increased susceptibility to bisphenol A] which results in decreased expression of LAMB3 mRNA (PMID 35504463)
- [[Biotin co-treated with Pantothenic Acid co-treated with INS protein co-treated with Dexamethasone co-treated with 1-Methyl-3-isobutylxanthine co-treated with Rosiglitazone] results in increased susceptibility to bisphenol A] which results in decreased expression of LAYN mRNA (PMID 35504463)
- [[Biotin co-treated with Pantothenic Acid co-treated with INS protein co-treated with Dexamethasone co-treated with 1-Methyl-3-isobutylxanthine co-treated with Rosiglitazone] results in increased susceptibility to bisphenol A] which results in decreased expression of LBH mRNA (PMID 35504463)
- [[Biotin co-treated with Pantothenic Acid co-treated with INS protein co-treated with Dexamethasone co-treated with 1-Methyl-3-isobutylxanthine co-treated with Rosiglitazone] results in increased susceptibility to bisphenol A] which results in decreased expression of LCOR mRNA (PMID 35504463)
- [[Biotin co-treated with Pantothenic Acid co-treated with INS protein co-treated with Dexamethasone co-treated with 1-Methyl-3-isobutylxanthine co-treated with Rosiglitazone] results in increased susceptibility to bisphenol A] which results in decreased expression of LCP1 mRNA (PMID 35504463)
- [[Biotin co-treated with Pantothenic Acid co-treated with INS protein co-treated with Dexamethasone co-treated with 1-Methyl-3-isobutylxanthine co-treated with Rosiglitazone] results in increased susceptibility to bisphenol A] which results in decreased expression of LCTL mRNA (PMID 35504463)
- [[Biotin co-treated with Pantothenic Acid co-treated with INS protein co-treated with Dexamethasone co-treated with 1-Methyl-3-isobutylxanthine co-treated with Rosiglitazone] results in increased susceptibility to bisphenol A] which results in decreased expression of LIF mRNA (PMID 35504463)
- [[Biotin co-treated with Pantothenic Acid co-treated with INS protein co-treated with Dexamethasone co-treated with 1-Methyl-3-isobutylxanthine co-treated with Rosiglitazone] results in increased susceptibility to bisphenol A] which results in decreased expression of LIMCH1 mRNA (PMID 35504463)
- [[Biotin co-treated with Pantothenic Acid co-treated with INS protein co-treated with Dexamethasone co-treated with 1-Methyl-3-isobutylxanthine co-treated with Rosiglitazone] results in increased susceptibility to bisphenol A] which results in decreased expression of LMBRD2 mRNA (PMID 35504463)
- [[Biotin co-treated with Pantothenic Acid co-treated with INS protein co-treated with Dexamethasone co-treated with 1-Methyl-3-isobutylxanthine co-treated with Rosiglitazone] results in increased susceptibility to bisphenol A] which results in decreased expression of LMCD1 mRNA (PMID 35504463)
- [[Biotin co-treated with Pantothenic Acid co-treated with INS protein co-treated with Dexamethasone co-treated with 1-Methyl-3-isobutylxanthine co-treated with Rosiglitazone] results in increased susceptibility to bisphenol A] which results in decreased expression of LMLN mRNA (PMID 35504463)
- [[Biotin co-treated with Pantothenic Acid co-treated with INS protein co-treated with Dexamethasone co-treated with 1-Methyl-3-isobutylxanthine co-treated with Rosiglitazone] results in increased susceptibility to bisphenol A] which results in decreased expression of LNPEP mRNA (PMID 35504463)
- [[Biotin co-treated with Pantothenic Acid co-treated with INS protein co-treated with Dexamethasone co-treated with 1-Methyl-3-isobutylxanthine co-treated with Rosiglitazone] results in increased susceptibility to bisphenol A] which results in decreased expression of LPP mRNA (PMID 35504463)
- [[Biotin co-treated with Pantothenic Acid co-treated with INS protein co-treated with Dexamethasone co-treated with 1-Methyl-3-isobutylxanthine co-treated with Rosiglitazone] results in increased susceptibility to bisphenol A] which results in decreased expression of LRIG2 mRNA (PMID 35504463)
- [[Biotin co-treated with Pantothenic Acid co-treated with INS protein co-treated with Dexamethasone co-treated with 1-Methyl-3-isobutylxanthine co-treated with Rosiglitazone] results in increased susceptibility to bisphenol A] which results in decreased expression of LRRC1 mRNA (PMID 35504463)
- [[Biotin co-treated with Pantothenic Acid co-treated with INS protein co-treated with Dexamethasone co-treated with 1-Methyl-3-isobutylxanthine co-treated with Rosiglitazone] results in increased susceptibility to bisphenol A] which results in decreased expression of LRRC4 mRNA (PMID 35504463)
- [[Biotin co-treated with Pantothenic Acid co-treated with INS protein co-treated with Dexamethasone co-treated with 1-Methyl-3-isobutylxanthine co-treated with Rosiglitazone] results in increased susceptibility to bisphenol A] which results in decreased expression of LTBP4 mRNA (PMID 35504463)
- [[Biotin co-treated with Pantothenic Acid co-treated with INS protein co-treated with Dexamethasone co-treated with 1-Methyl-3-isobutylxanthine co-treated with Rosiglitazone] results in increased susceptibility to bisphenol A] which results in decreased expression of LYN mRNA (PMID 35504463)
- [[Biotin co-treated with Pantothenic Acid co-treated with INS protein co-treated with Dexamethasone co-treated with 1-Methyl-3-isobutylxanthine co-treated with Rosiglitazone] results in increased susceptibility to bisphenol A] which results in decreased expression of MAGI1 mRNA (PMID 35504463)
- [[Biotin co-treated with Pantothenic Acid co-treated with INS protein co-treated with Dexamethasone co-treated with 1-Methyl-3-isobutylxanthine co-treated with Rosiglitazone] results in increased susceptibility to bisphenol A] which results in decreased expression of MAOB mRNA (PMID 35504463)
- [[Biotin co-treated with Pantothenic Acid co-treated with INS protein co-treated with Dexamethasone co-treated with 1-Methyl-3-isobutylxanthine co-treated with Rosiglitazone] results in increased susceptibility to bisphenol A] which results in decreased expression of MAP1B mRNA (PMID 35504463)
- [[Biotin co-treated with Pantothenic Acid co-treated with INS protein co-treated with Dexamethasone co-treated with 1-Methyl-3-isobutylxanthine co-treated with Rosiglitazone] results in increased susceptibility to bisphenol A] which results in decreased expression of MAP3K1 mRNA (PMID 35504463)
- [[Biotin co-treated with Pantothenic Acid co-treated with INS protein co-treated with Dexamethasone co-treated with 1-Methyl-3-isobutylxanthine co-treated with Rosiglitazone] results in increased susceptibility to bisphenol A] which results in decreased expression of MAST4 mRNA (PMID 35504463)
- [[Biotin co-treated with Pantothenic Acid co-treated with INS protein co-treated with Dexamethasone co-treated with 1-Methyl-3-isobutylxanthine co-treated with Rosiglitazone] results in increased susceptibility to bisphenol A] which results in decreased expression of MATN2 mRNA (PMID 35504463)
- [[Biotin co-treated with Pantothenic Acid co-treated with INS protein co-treated with Dexamethasone co-treated with 1-Methyl-3-isobutylxanthine co-treated with Rosiglitazone] results in increased susceptibility to bisphenol A] which results in decreased expression of MEF2C mRNA (PMID 35504463)
- [[Biotin co-treated with Pantothenic Acid co-treated with INS protein co-treated with Dexamethasone co-treated with 1-Methyl-3-isobutylxanthine co-treated with Rosiglitazone] results in increased susceptibility to bisphenol A] which results in decreased expression of MEGF10 mRNA (PMID 35504463)
